Candidate Homo sapiens genes, from OCR of the figure and alias matching: MYD88, NLK, GSK3B

Caption: TLR molecular cascade. Upon activation, TLRs can signal through different transduction molecules. The MyD88-mediated pathway constitutes the classical TLR signaling pathway and ultimately leads to the activation of the NF-κB transcription factor, resulting in the production and release of pro-inflammatory mediators. In addition, some members of the TLR family can activate other pathways, such as PI3K and JAK/STAT. Although these mechanisms also lead to NF-κB activation, the intermediary molecular nodes can interact and activate additional signaling pathways. TLR, toll-like receptor; MyD88, myeloid differentiation factor 88; TAK1, transforming growth factor-β-activated kinase-1; IKK, inhibitory NF-κB kinases; NLK, nemo-like kinase; JNK, c-Jun N-terminal kinases; NF-κB, nuclear factor-κB; TRIF, TIR-containing adaptor inducing interferon-β; PI3K, phosphatidylinositide-3 kinase; Akt, protein kinase B; GSK3β, glycogen synthase kinase 3 β; JAK, Janus kinase; STAT, signal transducer and activator of transcription.
Paper: Wnt/TLR Dialog in Neuroinflammation, Relevance in Alzheimer’s Disease. Juan M. Zolezzi, et al. Front Immunol. 2017;8:187. PMC5323396, F1
Pathway figure: TLR molecular cascade
